Organism: Escherichia coli K-12 MG1655
Location: Cell inner membrane; Multi-pass membrane protein
General function: Carbohydrate transport and metabolism
Specific function: Translocates 4-amino-4-deoxy-L-arabinose- phosphoundecaprenol (alpha-L-Ara4N-phosphoundecaprenol) from the cytoplasmic to the periplasmic side of the inner membrane

Pathways
Cationic antimicrobial peptide (CAMP) resistance (eco01503)

Metabolites
undecaprenyl phosphate-4-amino-4-deoxy-L-arabinose

References
PMID 9278503, PMID 15919996, PMID 16738553, PMID 8626063, PMID 15569938, PMID 17928292

Protein: Probable 4-amino-4-deoxy-L-arabinose-phosphoundecaprenol flippase subunit ArnF (arnF, b2258, UniProt P76474); also called L-Ara4N-phosphoundecaprenol flippase subunit ArnF, Undecaprenyl phosphate-aminoarabinose flippase subunit ArnF